conserved hypothetical protein (PA0868); also called yaeJ

Organism: Pseudomonas aeruginosa PAO1
Location: Unknown
General function: translational termination
Specific function: translation release factor activity

Gene Ontology
Function: translation release factor activity
Process: translational termination